Reaction: beta-1,4-Poly-N-acetyl-D-glucosamine + n H2O <=> Chitosan + n Acetate
KEGG reaction R06241

Equation
beta-1,4-Poly-N-acetyl-D-glucosamine + n H2O <=> Chitosan + n Acetate

Compounds
  H2O (C00001, H2O)
  Acetate (C00033, C2H4O2)

Enzymes
  chitin deacetylase (EC 3.5.1.41)

Comment
  Acetylation is non specific.
  Same as: R02333
